Main signalling pathways of programmed necrosis in cardiomyocytes
Programmed necrosis in cardiomyocytes: mitochondria, death receptors and beyond. Junxia Zhang, et al. Br J Pharmacol. 2019 Nov;176(22):4319-4339. PMC6887687, Figure 1

Main signalling pathways of programmed necrosis in cardiomyocytes. Association of TNFR1 with the TNF trimer leads to the formation of complex I, consisting of TRADD, TRAF2, RIP1, CYLD and cIAP1/cIAP2, at the cytoplasmic membrane. K63‐linked polyubiquitination of RIP1 by cIAP1/cIAP2 leads to the recruitment of critical proteins and the activation of survival pathways. In the absence of cIAP1/cIAP2, RIP1, FADD and caspase‐8 form cytosolic complex IIa, which activates the caspase cascade and induces apoptosis. Under conditions in which caspase‐8 activity is inhibited genetically or pharmacologically (zVAD), RIP1 interacts with RIP3 and MLKL to form complex IIb, which is involved in the mediation of necroptosis. The kinase activity of RIP1 is essential for complex IIb action. RIP3 and MLKL are phosphorylated in complex IIb and translocate to the plasma membrane or to mitochondria‐associated membranes, where the complex mediates membrane permeabilization. Phosphorylated MLKL changes the permeability of the plasma membrane, resulting in ion exchange (Na+ and Ca2+) across the membrane. RIP1 and RIP3 undergo a complex set of phosphorylation events, and necrosis ensues through unclear mechanisms. One potential mechanism, as shown, may involve the activation of catabolic pathways and ROS production. A second necrotic pathway involves the mPTP in the IMM and its regulation by CypD. mPTP may be opened by increased Ca2+ concentration, oxidative stress, decreased ATP levels and other stimuli that occur during I/R and HF. Furthermore, mitochondrial protein kinases such as PKC‐1, Akt/HKII and GSK‐3β have been suggested to be recruited from the cytosol to mitochondria in response to the activation of GPCR receptors. As described in the text, mPTP opening results in profound alterations in mitochondrial structure and function; these changes result in decreased ATP levels and loss of ΔΨm. Furthermore, ischaemia leads to increased [Na+], which directly induces necrosis, and reperfusion leads to increased [Ca2+], which induces mPTP opening. No definitive connection between death receptors and mitochondrial necrosis pathways has been delineated. A possible connection is RIP3‐induced ROS generation (see text for details).

Candidate Homo sapiens genes, from OCR of the figure and alias matching: TRADD, TRAF2, CYLD, MLKL, FADD, KL
